Ddhd1: innate immunity interactions
Curated in InnateDB. Organism: Mus musculus.

- Complex of 45 interactors (physical association; Oasl1 dna, Irf7 dna, Fgl2 dna, Ccl5 dna, Edil3 dna, Hist1h2bb dna, Il10 dna, Rsad2 dna, Ccrn4l dna, Mx1 dna, Cd72 dna, Ifih1 dna, Cmpk2 dna, Zfp583 dna, Cbr2 dna, Oas3 dna, Mx2 dna, Gpr85 dna, Ifi27l2a dna, Bank1 dna, Olfr1230 dna, Oasl2 dna, Il27 dna, Stard6 dna, Ddx60 dna, Ddhd1 dna, Nusap1 dna, Nt5c3 dna, Rtp4 dna, Mrto4 dna, Cenpw dna, Htr2a dna, Siglec1 dna, Fbxo39 dna, Rad51 dna, Usp18 dna, Cdkn2c dna, Rdh14 dna, Plk1 dna, Ddx58 dna, Gm5129 dna, Dhx58 dna). chromatin immunoprecipitation assay, macrophage, bone marrow, PMID 22982991